4EGI-1 compound
Homo sapiens, Comparative Toxicogenomics Database, MeSH C517852

Effects on cell and tissue processes:
- 4EGI-1 compound results in increased apoptotic process, in Myeloid Cells, Tumor Cells, Cultured (PMID 19458359)
- 4EGI-1 compound results in decreased cell population proliferation, in Myeloid Cells, Tumor Cells, Cultured (PMID 19458359)
